Reaction: H(+) (MNXM1) [side 1] + ADP (MNXM40333) [side 1] + N-acetyl-alpha-D-glucosamine (MNXM97255) [side 1] + phosphate (MNXM9) [side 1] = ATP (MNXM3) [side 1] + N-acetyl-alpha-D-glucosamine (MNXM97255) [side 2] + H2O (WATER) [side 1]
Mass and charge balanced. Transport between compartments.
Compounds:
- H(+) (MNXM1; mnx:PROTON), H, charge 1, SMILES [H+]
- ADP (MNXM40333; chebi:456216), C10H12N5O10P2, charge -3, SMILES NC1=NC=NC2=C1N=CN2[C@@H]1O[C@H](COP(=O)([O-])OP(=O)([O-])[O-])[C@@H](O)[C@H]1O
- N-acetyl-alpha-D-glucosamine (MNXM97255; chebi:44278), C8H15NO6, charge 0, SMILES CC(=O)N[C@@H]1[C@@H](O)[C@H](O)[C@@H](CO)O[C@@H]1O
- phosphate (MNXM9; chebi:43474), HO4P, charge -2, SMILES [H]OP(=O)([O-])[O-]
- ATP (MNXM3; chebi:30616), C10H12N5O13P3, charge -4, SMILES NC1=NC=NC2=C1N=CN2[C@@H]1O[C@H](COP(=O)([O-])OP(=O)([O-])OP(=O)([O-])[O-])[C@@H](O)[C@H]1O
- H2O (WATER; mnx:WATER), H2O, charge 0, SMILES [H]O[H]

The same reaction in each source database:
- ModelSEED: H2O [inside] + ATP [inside] + N-acetyl-alpha-D-glucosamine [outside] = ADP [inside] + Phosphate [inside] + H+ [inside] + N-acetyl-alpha-D-glucosamine [inside]

Names: monosaccharide-transporting ATPase; 3.6.3.17-RXN.ce.metaexp.CPD-12541_CPD-12541; ATP phosphohydrolase (monosaccharide-importing)
EC numbers: 3.6.3.17 (Transferred entry: 7.5.2.8)
Source identifiers: ModelSEED rxn18399
MetaNetX MNXR174721
